Pathway: UMP biosynthesis via salvage pathway
Organism: Variovorax paradoxus (strain S110)

Class: Pyrimidine metabolism

Sub-pathway: UMP from uracil
Step 1 of 1: Uracil phosphoribosyltransferase, gene upp (Vapar_2661), UniProt C5CLM9, EC 2.4.2.9
  UMP + diphosphate = 5-phospho-alpha-D-ribose 1-diphosphate + uracil [RHEA:13017]
  Cofactors: Mg(2+)
  Regulation: Allosterically activated by GTP.
  Evidence for the pathway: by sequence model
